Equation: (7S)-marmesin + reduced [NADPH--hemoprotein reductase] + O2 = psoralen + acetone + oxidized [NADPH--hemoprotein reductase] + 2 H2O + H(+)
Participants:
- (7S)-marmesin [(+)-marmesin]: CHEBI:6695; formula C14H14O4, charge 0; SMILES CC(C)(O)[C@@H]1Cc2cc3ccc(=O)oc3cc2O1
- reduced [NADPH--hemoprotein reductase]: GENERIC:11964; reactive part FMNH2 (CHEBI:57618)
- O2 [dioxygen]: CHEBI:15379; formula O2, charge 0; SMILES O=O
- psoralen: CHEBI:27616; formula C11H6O3, charge 0; SMILES O=c1ccc2cc3ccoc3cc2o1
- acetone: CHEBI:15347; formula C3H6O, charge 0; SMILES CC(C)=O
- oxidized [NADPH--hemoprotein reductase]: GENERIC:11965; reactive part FMN (CHEBI:58210)
- H(+) [hydron]: CHEBI:15378; formula H, charge 1; SMILES [H+]
- 2 x H2O [water]: CHEBI:15377; formula H2O, charge 0; SMILES O
Reaction SMILES (left to right): [H][C@@]1(C(C)(C)O)CC2=C/C3=C(\C=C/2O1)OC(=O)C=C3.CC1=C(C)C=C2C(=C1)NC1=C(NC(=O)NC1=O)N2C[C@H](O)[C@H](O)[C@H](O)COP(=O)([O-])[O-].O=O>>O=C1C=CC2=C(/C=C3/OC=C/C3=C/2)O1.CC(C)=O.CC1=C(C)C=C2C(=C1)/N=C1/C(=O)[N-]C(=O)N=C1N2C[C@H](O)[C@H](O)[C@H](O)COP(=O)([O-])[O-].[H]O[H].[H]O[H].[H+]
Status: approved, chemically balanced.

Enzymes curated in Swiss-Prot (3 proteins, 3 organisms):
- Apium graveolens (Celery): CYP71AJ2 (C0SJS4; experimental; PMID:19098286)
- Pastinaca sativa (Wild parsnip) (Anethum pastinaca): CYP71AJ3 (C0SJS2; experimental; PMID:19098286)
- Ammi majus (Bishop's weed): CYP71AJ1 (Q6QNI4; by similarity)

Literature: PMID:17068340

Enzyme classification: EC 1.14.14.141, psoralen synthase
Gene Ontology function: GO:0102876 psoralen synthase (NADPH) activity
Cross-references: MetaCyc RXN-8386; KEGG R08207
Rhea entry RHEA:19281.
